Reaction: H+ + NADPH + O2 + 4-Hydroxycinnamyl aldehyde <-> H2O + NADP+ + Caffeic aldehyde (SABIO-RK)

Arabidopsis thaliana: Acting on paired donors with incorporation of molecular oxygen (EC 1.14), CYP84A4 (F4JW83). Source: Assembly of an evolutionarily new pathway for ?-pyrone biosynthesis in Arabidopsis (PMID 22923580).
  - O2 + NADPH + 4-Hydroxycinnamyl aldehyde + H+ => NADP+ + Caffeic aldehyde + H2O; rate law Michaelis-Menten; recombinant; 30 °C; concentration(4-Hydroxycinnamyl aldehyde) 1e-05 to 0.0002 M, Km(4-Hydroxycinnamyl aldehyde) 4.1e-05 ± 5.3e-06 M, Vmax 6.9e-10 ± 3.6e-11 katal g^-1